BioModels BIOMD0000000506: vanEunen2013 - Network dynamics of fatty acid β-oxidation (time-course model) (part 2 of 3)

Organism: Rattus
Publication: PMID 23966849
Annotated as: GO:0005739, GO:0019395

vanEunen2013 - Network dynamics of fatty acid β-oxidation (time-course model)
Lipid metabolism plays an important role in the development of metabolic syndrome, a major risk factor for cardiovascular disease and diabetes. This model gives insights into the response of lipid oxidation to dietart and medical interventions. The model predicts the rate of lipid oxidation and the time course of most acyl carnitines. There are two models described in the paper, (i) steady-state model [ BIOMD0000000505 ], (ii) time-course model [ BIOMD0000000506 ]. This model corresponds to the time-course model.
This model is described in the article:
Biochemical competition makes fatty-acid β-oxidation vulnerable to substrate overload.
van Eunen K, Simons SM, Gerding A, Bleeker A, den Besten G, Touw CM, Houten SM, Groen BK, Krab K, Reijngoud DJ, Bakker BM.
PLoS Comput Biol. 2013;9(8):e1003186.
Abstract:
Fatty-acid metabolism plays a key role in acquired and inborn metabolic diseases. To obtain insight into the network dynamics of fatty-acid β-oxidation, we constructed a detailed computational model of the pathway and subjected it to a fat overload condition. The model contains reversible and saturable enzyme-kinetic equations and experimentally determined parameters for rat-liver enzymes. It was validated by adding palmitoyl CoA or palmitoyl carnitine to isolated rat-liver mitochondria: without refitting of measured parameters, the model correctly predicted the β-oxidation flux as well as the time profiles of most acyl-carnitine concentrations. Subsequently, we simulated the condition of obesity by increasing the palmitoyl-CoA concentration. At a high concentration of palmitoyl CoA the β-oxidation became overloaded: the flux dropped and metabolites accumulated. This behavior originated from the competition between acyl CoAs of different chain lengths for a set of acyl-CoA dehydrogenases with overlapping substrate specificity. This effectively induced competitive feedforward inhibition and thereby led to accumulation of CoA-ester intermediates and depletion of free CoA (CoASH). The mitochondrial [NAD⁺]/[NADH] ratio modulated the sensitivity to substrate overload, revealing a tight interplay between regulation of β-oxidation and mitochondrial respiration.

27. vmcadC6: C6AcylCoAMAT [VMAT] <=> C6EnoylCoAMAT [VMAT] + FADHMAT [VMAT]
   modifiers: C12AcylCoAMAT [VMAT] (lowers the rate), C10AcylCoAMAT [VMAT] (lowers the rate), C8AcylCoAMAT [VMAT] (lowers the rate), C4AcylCoAMAT [VMAT] (lowers the rate), FADtMAT [VMAT] (raises the rate), C12EnoylCoAMAT [VMAT] (lowers the rate), C10EnoylCoAMAT [VMAT] (lowers the rate), C8EnoylCoAMAT [VMAT] (lowers the rate), C4EnoylCoAMAT [VMAT] (lowers the rate), C6AcylCoAMAT [VMAT], C6EnoylCoAMAT [VMAT], FADHMAT [VMAT]
   rate = MCAD(sfmcadC6, Vmcad, KmmcadC6AcylCoAMAT, KmmcadC12AcylCoAMAT, KmmcadC10AcylCoAMAT, KmmcadC8AcylCoAMAT, KmmcadC4AcylCoAMAT, KmmcadFAD, KmmcadC6EnoylCoAMAT, KmmcadC12EnoylCoAMAT, KmmcadC10EnoylCoAMAT, KmmcadC8EnoylCoAMAT, KmmcadC4EnoylCoAMAT, KmmcadFADH, Keqmcad, C6AcylCoAMAT, C12AcylCoAMAT, C10AcylCoAMAT, C8AcylCoAMAT, C4AcylCoAMAT, FADtMAT, C6EnoylCoAMAT, C12EnoylCoAMAT, C10EnoylCoAMAT, C8EnoylCoAMAT, C4EnoylCoAMAT, FADHMAT)
   with sfmcadC6 = 1
28. vmcadC4: C4AcylCoAMAT [VMAT] <=> C4EnoylCoAMAT [VMAT] + FADHMAT [VMAT]
   modifiers: C12AcylCoAMAT [VMAT] (lowers the rate), C10AcylCoAMAT [VMAT] (lowers the rate), C8AcylCoAMAT [VMAT] (lowers the rate), C6AcylCoAMAT [VMAT] (lowers the rate), FADtMAT [VMAT] (raises the rate), C12EnoylCoAMAT [VMAT] (lowers the rate), C10EnoylCoAMAT [VMAT] (lowers the rate), C8EnoylCoAMAT [VMAT] (lowers the rate), C6EnoylCoAMAT [VMAT] (lowers the rate), C4AcylCoAMAT [VMAT], C4EnoylCoAMAT [VMAT], FADHMAT [VMAT]
   rate = MCAD(sfmcadC4, Vmcad, KmmcadC4AcylCoAMAT, KmmcadC12AcylCoAMAT, KmmcadC10AcylCoAMAT, KmmcadC8AcylCoAMAT, KmmcadC6AcylCoAMAT, KmmcadFAD, KmmcadC4EnoylCoAMAT, KmmcadC12EnoylCoAMAT, KmmcadC10EnoylCoAMAT, KmmcadC8EnoylCoAMAT, KmmcadC6EnoylCoAMAT, KmmcadFADH, Keqmcad, C4AcylCoAMAT, C12AcylCoAMAT, C10AcylCoAMAT, C8AcylCoAMAT, C6AcylCoAMAT, FADtMAT, C4EnoylCoAMAT, C12EnoylCoAMAT, C10EnoylCoAMAT, C8EnoylCoAMAT, C6EnoylCoAMAT, FADHMAT)
   with sfmcadC4 = 0.12
29. vscadC6: C6AcylCoAMAT [VMAT] <=> C6EnoylCoAMAT [VMAT] + FADHMAT [VMAT]
   modifiers: C4AcylCoAMAT [VMAT] (lowers the rate), FADtMAT [VMAT] (raises the rate), C4EnoylCoAMAT [VMAT] (lowers the rate), C6AcylCoAMAT [VMAT], C6EnoylCoAMAT [VMAT], FADHMAT [VMAT]
   rate = SCAD(sfscadC6, Vscad, KmscadC6AcylCoAMAT, KmscadC4AcylCoAMAT, KmscadFAD, KmscadC6EnoylCoAMAT, KmscadC4EnoylCoAMAT, KmscadFADH, Keqscad, C6AcylCoAMAT, C4AcylCoAMAT, FADtMAT, C6EnoylCoAMAT, C4EnoylCoAMAT, FADHMAT)
   with sfscadC6 = 0.3
30. vscadC4: C4AcylCoAMAT [VMAT] <=> C4EnoylCoAMAT [VMAT] + FADHMAT [VMAT]
   modifiers: C6AcylCoAMAT [VMAT] (lowers the rate), FADtMAT [VMAT] (raises the rate), C6EnoylCoAMAT [VMAT] (lowers the rate), C4AcylCoAMAT [VMAT], C4EnoylCoAMAT [VMAT], FADHMAT [VMAT]
   rate = SCAD(sfscadC4, Vscad, KmscadC4AcylCoAMAT, KmscadC6AcylCoAMAT, KmscadFAD, KmscadC4EnoylCoAMAT, KmscadC6EnoylCoAMAT, KmscadFADH, Keqscad, C4AcylCoAMAT, C6AcylCoAMAT, FADtMAT, C4EnoylCoAMAT, C6EnoylCoAMAT, FADHMAT)
   with sfscadC4 = 1
31. vcrotC16: C16EnoylCoAMAT [VMAT] <=> C16HydroxyacylCoAMAT [VMAT]
   modifiers: C14EnoylCoAMAT [VMAT] (lowers the rate), C12EnoylCoAMAT [VMAT] (lowers the rate), C10EnoylCoAMAT [VMAT] (lowers the rate), C8EnoylCoAMAT [VMAT] (lowers the rate), C6EnoylCoAMAT [VMAT] (lowers the rate), C4EnoylCoAMAT [VMAT] (lowers the rate), C14HydroxyacylCoAMAT [VMAT] (lowers the rate), C12HydroxyacylCoAMAT [VMAT] (lowers the rate), C10HydroxyacylCoAMAT [VMAT] (lowers the rate), C8HydroxyacylCoAMAT [VMAT] (lowers the rate), C6HydroxyacylCoAMAT [VMAT] (lowers the rate), C4HydroxyacylCoAMAT [VMAT] (lowers the rate), C4AcetoacylCoAMAT [VMAT] (lowers the rate), C16EnoylCoAMAT [VMAT], C16HydroxyacylCoAMAT [VMAT]
   rate = CROT(sfcrotC16, Vcrot, KmcrotC16EnoylCoAMAT, KmcrotC14EnoylCoAMAT, KmcrotC12EnoylCoAMAT, KmcrotC10EnoylCoAMAT, KmcrotC8EnoylCoAMAT, KmcrotC6EnoylCoAMAT, KmcrotC4EnoylCoAMAT, KmcrotC16HydroxyacylCoAMAT, KmcrotC14HydroxyacylCoAMAT, KmcrotC12HydroxyacylCoAMAT, KmcrotC10HydroxyacylCoAMAT, KmcrotC8HydroxyacylCoAMAT, KmcrotC6HydroxyacylCoAMAT, KmcrotC4HydroxyacylCoAMAT, KicrotC4AcetoacylCoA, Keqcrot, C16EnoylCoAMAT, C14EnoylCoAMAT, C12EnoylCoAMAT, C10EnoylCoAMAT, C8EnoylCoAMAT, C6EnoylCoAMAT, C4EnoylCoAMAT, C16HydroxyacylCoAMAT, C14HydroxyacylCoAMAT, C12HydroxyacylCoAMAT, C10HydroxyacylCoAMAT, C8HydroxyacylCoAMAT, C6HydroxyacylCoAMAT, C4HydroxyacylCoAMAT, C4AcetoacylCoAMAT)
   with sfcrotC16 = 0.13
32. vcrotC14: C14EnoylCoAMAT [VMAT] <=> C14HydroxyacylCoAMAT [VMAT]
   modifiers: C16EnoylCoAMAT [VMAT] (lowers the rate), C12EnoylCoAMAT [VMAT] (lowers the rate), C10EnoylCoAMAT [VMAT] (lowers the rate), C8EnoylCoAMAT [VMAT] (lowers the rate), C6EnoylCoAMAT [VMAT] (lowers the rate), C4EnoylCoAMAT [VMAT] (lowers the rate), C16HydroxyacylCoAMAT [VMAT] (lowers the rate), C12HydroxyacylCoAMAT [VMAT] (lowers the rate), C10HydroxyacylCoAMAT [VMAT] (lowers the rate), C8HydroxyacylCoAMAT [VMAT] (lowers the rate), C6HydroxyacylCoAMAT [VMAT] (lowers the rate), C4HydroxyacylCoAMAT [VMAT] (lowers the rate), C4AcetoacylCoAMAT [VMAT] (lowers the rate), C14EnoylCoAMAT [VMAT], C14HydroxyacylCoAMAT [VMAT]
   rate = CROT(sfcrotC14, Vcrot, KmcrotC14EnoylCoAMAT, KmcrotC16EnoylCoAMAT, KmcrotC12EnoylCoAMAT, KmcrotC10EnoylCoAMAT, KmcrotC8EnoylCoAMAT, KmcrotC6EnoylCoAMAT, KmcrotC4EnoylCoAMAT, KmcrotC14HydroxyacylCoAMAT, KmcrotC16HydroxyacylCoAMAT, KmcrotC12HydroxyacylCoAMAT, KmcrotC10HydroxyacylCoAMAT, KmcrotC8HydroxyacylCoAMAT, KmcrotC6HydroxyacylCoAMAT, KmcrotC4HydroxyacylCoAMAT, KicrotC4AcetoacylCoA, Keqcrot, C14EnoylCoAMAT, C16EnoylCoAMAT, C12EnoylCoAMAT, C10EnoylCoAMAT, C8EnoylCoAMAT, C6EnoylCoAMAT, C4EnoylCoAMAT, C14HydroxyacylCoAMAT, C16HydroxyacylCoAMAT, C12HydroxyacylCoAMAT, C10HydroxyacylCoAMAT, C8HydroxyacylCoAMAT, C6HydroxyacylCoAMAT, C4HydroxyacylCoAMAT, C4AcetoacylCoAMAT)
   with sfcrotC14 = 0.2
33. vcrotC12: C12EnoylCoAMAT [VMAT] <=> C12HydroxyacylCoAMAT [VMAT]
   modifiers: C16EnoylCoAMAT [VMAT] (lowers the rate), C14EnoylCoAMAT [VMAT] (lowers the rate), C10EnoylCoAMAT [VMAT] (lowers the rate), C8EnoylCoAMAT [VMAT] (lowers the rate), C6EnoylCoAMAT [VMAT] (lowers the rate), C4EnoylCoAMAT [VMAT] (lowers the rate), C16HydroxyacylCoAMAT [VMAT] (lowers the rate), C14HydroxyacylCoAMAT [VMAT] (lowers the rate), C10HydroxyacylCoAMAT [VMAT] (lowers the rate), C8HydroxyacylCoAMAT [VMAT] (lowers the rate), C6HydroxyacylCoAMAT [VMAT] (lowers the rate), C4HydroxyacylCoAMAT [VMAT] (lowers the rate), C4AcetoacylCoAMAT [VMAT] (lowers the rate), C12EnoylCoAMAT [VMAT], C12HydroxyacylCoAMAT [VMAT]
   rate = CROT(sfcrotC12, Vcrot, KmcrotC12EnoylCoAMAT, KmcrotC16EnoylCoAMAT, KmcrotC14EnoylCoAMAT, KmcrotC10EnoylCoAMAT, KmcrotC8EnoylCoAMAT, KmcrotC6EnoylCoAMAT, KmcrotC4EnoylCoAMAT, KmcrotC12HydroxyacylCoAMAT, KmcrotC16HydroxyacylCoAMAT, KmcrotC14HydroxyacylCoAMAT, KmcrotC10HydroxyacylCoAMAT, KmcrotC8HydroxyacylCoAMAT, KmcrotC6HydroxyacylCoAMAT, KmcrotC4HydroxyacylCoAMAT, KicrotC4AcetoacylCoA, Keqcrot, C12EnoylCoAMAT, C16EnoylCoAMAT, C14EnoylCoAMAT, C10EnoylCoAMAT, C8EnoylCoAMAT, C6EnoylCoAMAT, C4EnoylCoAMAT, C12HydroxyacylCoAMAT, C16HydroxyacylCoAMAT, C14HydroxyacylCoAMAT, C10HydroxyacylCoAMAT, C8HydroxyacylCoAMAT, C6HydroxyacylCoAMAT, C4HydroxyacylCoAMAT, C4AcetoacylCoAMAT)
   with sfcrotC12 = 0.25
34. vcrotC10: C10EnoylCoAMAT [VMAT] <=> C10HydroxyacylCoAMAT [VMAT]
   modifiers: C16EnoylCoAMAT [VMAT] (lowers the rate), C14EnoylCoAMAT [VMAT] (lowers the rate), C12EnoylCoAMAT [VMAT] (lowers the rate), C8EnoylCoAMAT [VMAT] (lowers the rate), C6EnoylCoAMAT [VMAT] (lowers the rate), C4EnoylCoAMAT [VMAT] (lowers the rate), C16HydroxyacylCoAMAT [VMAT] (lowers the rate), C14HydroxyacylCoAMAT [VMAT] (lowers the rate), C12HydroxyacylCoAMAT [VMAT] (lowers the rate), C8HydroxyacylCoAMAT [VMAT] (lowers the rate), C6HydroxyacylCoAMAT [VMAT] (lowers the rate), C4HydroxyacylCoAMAT [VMAT] (lowers the rate), C4AcetoacylCoAMAT [VMAT] (lowers the rate), C10EnoylCoAMAT [VMAT], C10HydroxyacylCoAMAT [VMAT]
   rate = CROT(sfcrotC10, Vcrot, KmcrotC10EnoylCoAMAT, KmcrotC16EnoylCoAMAT, KmcrotC14EnoylCoAMAT, KmcrotC12EnoylCoAMAT, KmcrotC8EnoylCoAMAT, KmcrotC6EnoylCoAMAT, KmcrotC4EnoylCoAMAT, KmcrotC10HydroxyacylCoAMAT, KmcrotC16HydroxyacylCoAMAT, KmcrotC14HydroxyacylCoAMAT, KmcrotC12HydroxyacylCoAMAT, KmcrotC8HydroxyacylCoAMAT, KmcrotC6HydroxyacylCoAMAT, KmcrotC4HydroxyacylCoAMAT, KicrotC4AcetoacylCoA, Keqcrot, C10EnoylCoAMAT, C16EnoylCoAMAT, C14EnoylCoAMAT, C12EnoylCoAMAT, C8EnoylCoAMAT, C6EnoylCoAMAT, C4EnoylCoAMAT, C10HydroxyacylCoAMAT, C16HydroxyacylCoAMAT, C14HydroxyacylCoAMAT, C12HydroxyacylCoAMAT, C8HydroxyacylCoAMAT, C6HydroxyacylCoAMAT, C4HydroxyacylCoAMAT, C4AcetoacylCoAMAT)
   with sfcrotC10 = 0.33
35. vcrotC8: C8EnoylCoAMAT [VMAT] <=> C8HydroxyacylCoAMAT [VMAT]
   modifiers: C16EnoylCoAMAT [VMAT] (lowers the rate), C14EnoylCoAMAT [VMAT] (lowers the rate), C12EnoylCoAMAT [VMAT] (lowers the rate), C10EnoylCoAMAT [VMAT] (lowers the rate), C6EnoylCoAMAT [VMAT] (lowers the rate), C4EnoylCoAMAT [VMAT] (lowers the rate), C16HydroxyacylCoAMAT [VMAT] (lowers the rate), C14HydroxyacylCoAMAT [VMAT] (lowers the rate), C12HydroxyacylCoAMAT [VMAT] (lowers the rate), C10HydroxyacylCoAMAT [VMAT] (lowers the rate), C6HydroxyacylCoAMAT [VMAT] (lowers the rate), C4HydroxyacylCoAMAT [VMAT] (lowers the rate), C4AcetoacylCoAMAT [VMAT] (lowers the rate), C8EnoylCoAMAT [VMAT], C8HydroxyacylCoAMAT [VMAT]
   rate = CROT(sfcrotC8, Vcrot, KmcrotC8EnoylCoAMAT, KmcrotC16EnoylCoAMAT, KmcrotC14EnoylCoAMAT, KmcrotC12EnoylCoAMAT, KmcrotC10EnoylCoAMAT, KmcrotC6EnoylCoAMAT, KmcrotC4EnoylCoAMAT, KmcrotC8HydroxyacylCoAMAT, KmcrotC16HydroxyacylCoAMAT, KmcrotC14HydroxyacylCoAMAT, KmcrotC12HydroxyacylCoAMAT, KmcrotC10HydroxyacylCoAMAT, KmcrotC6HydroxyacylCoAMAT, KmcrotC4HydroxyacylCoAMAT, KicrotC4AcetoacylCoA, Keqcrot, C8EnoylCoAMAT, C16EnoylCoAMAT, C14EnoylCoAMAT, C12EnoylCoAMAT, C10EnoylCoAMAT, C6EnoylCoAMAT, C4EnoylCoAMAT, C8HydroxyacylCoAMAT, C16HydroxyacylCoAMAT, C14HydroxyacylCoAMAT, C12HydroxyacylCoAMAT, C10HydroxyacylCoAMAT, C6HydroxyacylCoAMAT, C4HydroxyacylCoAMAT, C4AcetoacylCoAMAT)
   with sfcrotC8 = 0.58
36. vcrotC6: C6EnoylCoAMAT [VMAT] <=> C6HydroxyacylCoAMAT [VMAT]
   modifiers: C16EnoylCoAMAT [VMAT] (lowers the rate), C14EnoylCoAMAT [VMAT] (lowers the rate), C12EnoylCoAMAT [VMAT] (lowers the rate), C10EnoylCoAMAT [VMAT] (lowers the rate), C8EnoylCoAMAT [VMAT] (lowers the rate), C4EnoylCoAMAT [VMAT] (lowers the rate), C16HydroxyacylCoAMAT [VMAT] (lowers the rate), C14HydroxyacylCoAMAT [VMAT] (lowers the rate), C12HydroxyacylCoAMAT [VMAT] (lowers the rate), C10HydroxyacylCoAMAT [VMAT] (lowers the rate), C8HydroxyacylCoAMAT [VMAT] (lowers the rate), C4HydroxyacylCoAMAT [VMAT] (lowers the rate), C4AcetoacylCoAMAT [VMAT] (lowers the rate), C6EnoylCoAMAT [VMAT], C6HydroxyacylCoAMAT [VMAT]
   rate = CROT(sfcrotC6, Vcrot, KmcrotC6EnoylCoAMAT, KmcrotC16EnoylCoAMAT, KmcrotC14EnoylCoAMAT, KmcrotC12EnoylCoAMAT, KmcrotC10EnoylCoAMAT, KmcrotC8EnoylCoAMAT, KmcrotC4EnoylCoAMAT, KmcrotC6HydroxyacylCoAMAT, KmcrotC16HydroxyacylCoAMAT, KmcrotC14HydroxyacylCoAMAT, KmcrotC12HydroxyacylCoAMAT, KmcrotC10HydroxyacylCoAMAT, KmcrotC8HydroxyacylCoAMAT, KmcrotC4HydroxyacylCoAMAT, KicrotC4AcetoacylCoA, Keqcrot, C6EnoylCoAMAT, C16EnoylCoAMAT, C14EnoylCoAMAT, C12EnoylCoAMAT, C10EnoylCoAMAT, C8EnoylCoAMAT, C4EnoylCoAMAT, C6HydroxyacylCoAMAT, C16HydroxyacylCoAMAT, C14HydroxyacylCoAMAT, C12HydroxyacylCoAMAT, C10HydroxyacylCoAMAT, C8HydroxyacylCoAMAT, C4HydroxyacylCoAMAT, C4AcetoacylCoAMAT)
   with sfcrotC6 = 0.83
37. vcrotC4: C4EnoylCoAMAT [VMAT] <=> C4HydroxyacylCoAMAT [VMAT]
   modifiers: C16EnoylCoAMAT [VMAT] (lowers the rate), C14EnoylCoAMAT [VMAT] (lowers the rate), C12EnoylCoAMAT [VMAT] (lowers the rate), C10EnoylCoAMAT [VMAT] (lowers the rate), C8EnoylCoAMAT [VMAT] (lowers the rate), C6EnoylCoAMAT [VMAT] (lowers the rate), C16HydroxyacylCoAMAT [VMAT] (lowers the rate), C14HydroxyacylCoAMAT [VMAT] (lowers the rate), C12HydroxyacylCoAMAT [VMAT] (lowers the rate), C10HydroxyacylCoAMAT [VMAT] (lowers the rate), C8HydroxyacylCoAMAT [VMAT] (lowers the rate), C6HydroxyacylCoAMAT [VMAT] (lowers the rate), C4AcetoacylCoAMAT [VMAT] (lowers the rate), C4EnoylCoAMAT [VMAT], C4HydroxyacylCoAMAT [VMAT]
   rate = CROT(sfcrotC4, Vcrot, KmcrotC4EnoylCoAMAT, KmcrotC16EnoylCoAMAT, KmcrotC14EnoylCoAMAT, KmcrotC12EnoylCoAMAT, KmcrotC10EnoylCoAMAT, KmcrotC8EnoylCoAMAT, KmcrotC6EnoylCoAMAT, KmcrotC4HydroxyacylCoAMAT, KmcrotC16HydroxyacylCoAMAT, KmcrotC14HydroxyacylCoAMAT, KmcrotC12HydroxyacylCoAMAT, KmcrotC10HydroxyacylCoAMAT, KmcrotC8HydroxyacylCoAMAT, KmcrotC6HydroxyacylCoAMAT, KicrotC4AcetoacylCoA, Keqcrot, C4EnoylCoAMAT, C16EnoylCoAMAT, C14EnoylCoAMAT, C12EnoylCoAMAT, C10EnoylCoAMAT, C8EnoylCoAMAT, C6EnoylCoAMAT, C4HydroxyacylCoAMAT, C16HydroxyacylCoAMAT, C14HydroxyacylCoAMAT, C12HydroxyacylCoAMAT, C10HydroxyacylCoAMAT, C8HydroxyacylCoAMAT, C6HydroxyacylCoAMAT, C4AcetoacylCoAMAT)
   with sfcrotC4 = 1
38. vmschadC16: C16HydroxyacylCoAMAT [VMAT] <=> C16KetoacylCoAMAT [VMAT] + NADHMAT [VMAT]
   modifiers: C14HydroxyacylCoAMAT [VMAT] (lowers the rate), C12HydroxyacylCoAMAT [VMAT] (lowers the rate), C10HydroxyacylCoAMAT [VMAT] (lowers the rate), C8HydroxyacylCoAMAT [VMAT] (lowers the rate), C6HydroxyacylCoAMAT [VMAT] (lowers the rate), C4HydroxyacylCoAMAT [VMAT] (lowers the rate), NADtMAT [VMAT] (raises the rate), C14KetoacylCoAMAT [VMAT] (lowers the rate), C12KetoacylCoAMAT [VMAT] (lowers the rate), C10KetoacylCoAMAT [VMAT] (lowers the rate), C8KetoacylCoAMAT [VMAT] (lowers the rate), C6KetoacylCoAMAT [VMAT] (lowers the rate), C4AcetoacylCoAMAT [VMAT] (lowers the rate), C16HydroxyacylCoAMAT [VMAT], C16KetoacylCoAMAT [VMAT], NADHMAT [VMAT]
   rate = MSCHAD(sfmschadC16, Vmschad, KmmschadC16HydroxyacylCoAMAT, KmmschadC14HydroxyacylCoAMAT, KmmschadC12HydroxyacylCoAMAT, KmmschadC10HydroxyacylCoAMAT, KmmschadC8HydroxyacylCoAMAT, KmmschadC6HydroxyacylCoAMAT, KmmschadC4HydroxyacylCoAMAT, KmmschadNADMAT, KmmschadC16KetoacylCoAMAT, KmmschadC14KetoacylCoAMAT, KmmschadC12KetoacylCoAMAT, KmmschadC10KetoacylCoAMAT, KmmschadC8KetoacylCoAMAT, KmmschadC6KetoacylCoAMAT, KmmschadC4AcetoacylCoAMAT, KmmschadNADHMAT, Keqmschad, C16HydroxyacylCoAMAT, C14HydroxyacylCoAMAT, C12HydroxyacylCoAMAT, C10HydroxyacylCoAMAT, C8HydroxyacylCoAMAT, C6HydroxyacylCoAMAT, C4HydroxyacylCoAMAT, NADtMAT, C16KetoacylCoAMAT, C14KetoacylCoAMAT, C12KetoacylCoAMAT, C10KetoacylCoAMAT, C8KetoacylCoAMAT, C6KetoacylCoAMAT, C4AcetoacylCoAMAT, NADHMAT)
   with sfmschadC16 = 0.6
39. vmschadC14: C14HydroxyacylCoAMAT [VMAT] <=> C14KetoacylCoAMAT [VMAT] + NADHMAT [VMAT]
   modifiers: C16HydroxyacylCoAMAT [VMAT] (lowers the rate), C12HydroxyacylCoAMAT [VMAT] (lowers the rate), C10HydroxyacylCoAMAT [VMAT] (lowers the rate), C8HydroxyacylCoAMAT [VMAT] (lowers the rate), C6HydroxyacylCoAMAT [VMAT] (lowers the rate), C4HydroxyacylCoAMAT [VMAT] (lowers the rate), NADtMAT [VMAT] (raises the rate), C16KetoacylCoAMAT [VMAT] (lowers the rate), C12KetoacylCoAMAT [VMAT] (lowers the rate), C10KetoacylCoAMAT [VMAT] (lowers the rate), C8KetoacylCoAMAT [VMAT] (lowers the rate), C6KetoacylCoAMAT [VMAT] (lowers the rate), C4AcetoacylCoAMAT [VMAT] (lowers the rate), C14HydroxyacylCoAMAT [VMAT], C14KetoacylCoAMAT [VMAT], NADHMAT [VMAT]
   rate = MSCHAD(sfmschadC14, Vmschad, KmmschadC14HydroxyacylCoAMAT, KmmschadC16HydroxyacylCoAMAT, KmmschadC12HydroxyacylCoAMAT, KmmschadC10HydroxyacylCoAMAT, KmmschadC8HydroxyacylCoAMAT, KmmschadC6HydroxyacylCoAMAT, KmmschadC4HydroxyacylCoAMAT, KmmschadNADMAT, KmmschadC14KetoacylCoAMAT, KmmschadC16KetoacylCoAMAT, KmmschadC12KetoacylCoAMAT, KmmschadC10KetoacylCoAMAT, KmmschadC8KetoacylCoAMAT, KmmschadC6KetoacylCoAMAT, KmmschadC4AcetoacylCoAMAT, KmmschadNADHMAT, Keqmschad, C14HydroxyacylCoAMAT, C16HydroxyacylCoAMAT, C12HydroxyacylCoAMAT, C10HydroxyacylCoAMAT, C8HydroxyacylCoAMAT, C6HydroxyacylCoAMAT, C4HydroxyacylCoAMAT, NADtMAT, C14KetoacylCoAMAT, C16KetoacylCoAMAT, C12KetoacylCoAMAT, C10KetoacylCoAMAT, C8KetoacylCoAMAT, C6KetoacylCoAMAT, C4AcetoacylCoAMAT, NADHMAT)
   with sfmschadC14 = 0.5
40. vmschadC12: C12HydroxyacylCoAMAT [VMAT] <=> C12KetoacylCoAMAT [VMAT] + NADHMAT [VMAT]
   modifiers: C16HydroxyacylCoAMAT [VMAT] (lowers the rate), C14HydroxyacylCoAMAT [VMAT] (lowers the rate), C10HydroxyacylCoAMAT [VMAT] (lowers the rate), C8HydroxyacylCoAMAT [VMAT] (lowers the rate), C6HydroxyacylCoAMAT [VMAT] (lowers the rate), C4HydroxyacylCoAMAT [VMAT] (lowers the rate), NADtMAT [VMAT] (raises the rate), C16KetoacylCoAMAT [VMAT] (lowers the rate), C14KetoacylCoAMAT [VMAT] (lowers the rate), C10KetoacylCoAMAT [VMAT] (lowers the rate), C8KetoacylCoAMAT [VMAT] (lowers the rate), C6KetoacylCoAMAT [VMAT] (lowers the rate), C4AcetoacylCoAMAT [VMAT] (lowers the rate), C12HydroxyacylCoAMAT [VMAT], C12KetoacylCoAMAT [VMAT], NADHMAT [VMAT]
   rate = MSCHAD(sfmschadC12, Vmschad, KmmschadC12HydroxyacylCoAMAT, KmmschadC16HydroxyacylCoAMAT, KmmschadC14HydroxyacylCoAMAT, KmmschadC10HydroxyacylCoAMAT, KmmschadC8HydroxyacylCoAMAT, KmmschadC6HydroxyacylCoAMAT, KmmschadC4HydroxyacylCoAMAT, KmmschadNADMAT, KmmschadC12KetoacylCoAMAT, KmmschadC16KetoacylCoAMAT, KmmschadC14KetoacylCoAMAT, KmmschadC10KetoacylCoAMAT, KmmschadC8KetoacylCoAMAT, KmmschadC6KetoacylCoAMAT, KmmschadC4AcetoacylCoAMAT, KmmschadNADHMAT, Keqmschad, C12HydroxyacylCoAMAT, C16HydroxyacylCoAMAT, C14HydroxyacylCoAMAT, C10HydroxyacylCoAMAT, C8HydroxyacylCoAMAT, C6HydroxyacylCoAMAT, C4HydroxyacylCoAMAT, NADtMAT, C12KetoacylCoAMAT, C16KetoacylCoAMAT, C14KetoacylCoAMAT, C10KetoacylCoAMAT, C8KetoacylCoAMAT, C6KetoacylCoAMAT, C4AcetoacylCoAMAT, NADHMAT)
   with sfmschadC12 = 0.43
41. vmschadC10: C10HydroxyacylCoAMAT [VMAT] <=> C10KetoacylCoAMAT [VMAT] + NADHMAT [VMAT]
   modifiers: C16HydroxyacylCoAMAT [VMAT] (lowers the rate), C14HydroxyacylCoAMAT [VMAT] (lowers the rate), C12HydroxyacylCoAMAT [VMAT] (lowers the rate), C8HydroxyacylCoAMAT [VMAT] (lowers the rate), C6HydroxyacylCoAMAT [VMAT] (lowers the rate), C4HydroxyacylCoAMAT [VMAT] (lowers the rate), NADtMAT [VMAT] (raises the rate), C16KetoacylCoAMAT [VMAT] (lowers the rate), C14KetoacylCoAMAT [VMAT] (lowers the rate), C12KetoacylCoAMAT [VMAT] (lowers the rate), C8KetoacylCoAMAT [VMAT] (lowers the rate), C6KetoacylCoAMAT [VMAT] (lowers the rate), C4AcetoacylCoAMAT [VMAT] (lowers the rate), C10HydroxyacylCoAMAT [VMAT], C10KetoacylCoAMAT [VMAT], NADHMAT [VMAT]
   rate = MSCHAD(sfmschadC10, Vmschad, KmmschadC10HydroxyacylCoAMAT, KmmschadC16HydroxyacylCoAMAT, KmmschadC14HydroxyacylCoAMAT, KmmschadC12HydroxyacylCoAMAT, KmmschadC8HydroxyacylCoAMAT, KmmschadC6HydroxyacylCoAMAT, KmmschadC4HydroxyacylCoAMAT, KmmschadNADMAT, KmmschadC10KetoacylCoAMAT, KmmschadC16KetoacylCoAMAT, KmmschadC14KetoacylCoAMAT, KmmschadC12KetoacylCoAMAT, KmmschadC8KetoacylCoAMAT, KmmschadC6KetoacylCoAMAT, KmmschadC4AcetoacylCoAMAT, KmmschadNADHMAT, Keqmschad, C10HydroxyacylCoAMAT, C16HydroxyacylCoAMAT, C14HydroxyacylCoAMAT, C12HydroxyacylCoAMAT, C8HydroxyacylCoAMAT, C6HydroxyacylCoAMAT, C4HydroxyacylCoAMAT, NADtMAT, C10KetoacylCoAMAT, C16KetoacylCoAMAT, C14KetoacylCoAMAT, C12KetoacylCoAMAT, C8KetoacylCoAMAT, C6KetoacylCoAMAT, C4AcetoacylCoAMAT, NADHMAT)
   with sfmschadC10 = 0.64
42. vmschadC8: C8HydroxyacylCoAMAT [VMAT] <=> C8KetoacylCoAMAT [VMAT] + NADHMAT [VMAT]
   modifiers: C16HydroxyacylCoAMAT [VMAT] (lowers the rate), C14HydroxyacylCoAMAT [VMAT] (lowers the rate), C12HydroxyacylCoAMAT [VMAT] (lowers the rate), C10HydroxyacylCoAMAT [VMAT] (lowers the rate), C6HydroxyacylCoAMAT [VMAT] (lowers the rate), C4HydroxyacylCoAMAT [VMAT] (lowers the rate), NADtMAT [VMAT] (raises the rate), C16KetoacylCoAMAT [VMAT] (lowers the rate), C14KetoacylCoAMAT [VMAT] (lowers the rate), C12KetoacylCoAMAT [VMAT] (lowers the rate), C10KetoacylCoAMAT [VMAT] (lowers the rate), C6KetoacylCoAMAT [VMAT] (lowers the rate), C4AcetoacylCoAMAT [VMAT] (lowers the rate), C8HydroxyacylCoAMAT [VMAT], C8KetoacylCoAMAT [VMAT], NADHMAT [VMAT]
   rate = MSCHAD(sfmschadC8, Vmschad, KmmschadC8HydroxyacylCoAMAT, KmmschadC16HydroxyacylCoAMAT, KmmschadC14HydroxyacylCoAMAT, KmmschadC12HydroxyacylCoAMAT, KmmschadC10HydroxyacylCoAMAT, KmmschadC6HydroxyacylCoAMAT, KmmschadC4HydroxyacylCoAMAT, KmmschadNADMAT, KmmschadC8KetoacylCoAMAT, KmmschadC16KetoacylCoAMAT, KmmschadC14KetoacylCoAMAT, KmmschadC12KetoacylCoAMAT, KmmschadC10KetoacylCoAMAT, KmmschadC6KetoacylCoAMAT, KmmschadC4AcetoacylCoAMAT, KmmschadNADHMAT, Keqmschad, C8HydroxyacylCoAMAT, C16HydroxyacylCoAMAT, C14HydroxyacylCoAMAT, C12HydroxyacylCoAMAT, C10HydroxyacylCoAMAT, C6HydroxyacylCoAMAT, C4HydroxyacylCoAMAT, NADtMAT, C8KetoacylCoAMAT, C16KetoacylCoAMAT, C14KetoacylCoAMAT, C12KetoacylCoAMAT, C10KetoacylCoAMAT, C6KetoacylCoAMAT, C4AcetoacylCoAMAT, NADHMAT)
   with sfmschadC8 = 0.89
43. vmschadC6: C6HydroxyacylCoAMAT [VMAT] <=> C6KetoacylCoAMAT [VMAT] + NADHMAT [VMAT]
   modifiers: C16HydroxyacylCoAMAT [VMAT] (lowers the rate), C14HydroxyacylCoAMAT [VMAT] (lowers the rate), C12HydroxyacylCoAMAT [VMAT] (lowers the rate), C10HydroxyacylCoAMAT [VMAT] (lowers the rate), C8HydroxyacylCoAMAT [VMAT] (lowers the rate), C4HydroxyacylCoAMAT [VMAT] (lowers the rate), NADtMAT [VMAT] (raises the rate), C16KetoacylCoAMAT [VMAT] (lowers the rate), C14KetoacylCoAMAT [VMAT] (lowers the rate), C12KetoacylCoAMAT [VMAT] (lowers the rate), C10KetoacylCoAMAT [VMAT] (lowers the rate), C8KetoacylCoAMAT [VMAT] (lowers the rate), C4AcetoacylCoAMAT [VMAT] (lowers the rate), C6HydroxyacylCoAMAT [VMAT], C6KetoacylCoAMAT [VMAT], NADHMAT [VMAT]
   rate = MSCHAD(sfmschadC6, Vmschad, KmmschadC6HydroxyacylCoAMAT, KmmschadC16HydroxyacylCoAMAT, KmmschadC14HydroxyacylCoAMAT, KmmschadC12HydroxyacylCoAMAT, KmmschadC10HydroxyacylCoAMAT, KmmschadC8HydroxyacylCoAMAT, KmmschadC4HydroxyacylCoAMAT, KmmschadNADMAT, KmmschadC6KetoacylCoAMAT, KmmschadC16KetoacylCoAMAT, KmmschadC14KetoacylCoAMAT, KmmschadC12KetoacylCoAMAT, KmmschadC10KetoacylCoAMAT, KmmschadC8KetoacylCoAMAT, KmmschadC4AcetoacylCoAMAT, KmmschadNADHMAT, Keqmschad, C6HydroxyacylCoAMAT, C16HydroxyacylCoAMAT, C14HydroxyacylCoAMAT, C12HydroxyacylCoAMAT, C10HydroxyacylCoAMAT, C8HydroxyacylCoAMAT, C4HydroxyacylCoAMAT, NADtMAT, C6KetoacylCoAMAT, C16KetoacylCoAMAT, C14KetoacylCoAMAT, C12KetoacylCoAMAT, C10KetoacylCoAMAT, C8KetoacylCoAMAT, C4AcetoacylCoAMAT, NADHMAT)
   with sfmschadC6 = 1
44. vmschadC4: C4HydroxyacylCoAMAT [VMAT] <=> C4AcetoacylCoAMAT [VMAT] + NADHMAT [VMAT]
   modifiers: C16HydroxyacylCoAMAT [VMAT] (lowers the rate), C14HydroxyacylCoAMAT [VMAT] (lowers the rate), C12HydroxyacylCoAMAT [VMAT] (lowers the rate), C10HydroxyacylCoAMAT [VMAT] (lowers the rate), C8HydroxyacylCoAMAT [VMAT] (lowers the rate), C6HydroxyacylCoAMAT [VMAT] (lowers the rate), NADtMAT [VMAT] (raises the rate), C16KetoacylCoAMAT [VMAT] (lowers the rate), C14KetoacylCoAMAT [VMAT] (lowers the rate), C12KetoacylCoAMAT [VMAT] (lowers the rate), C10KetoacylCoAMAT [VMAT] (lowers the rate), C8KetoacylCoAMAT [VMAT] (lowers the rate), C6KetoacylCoAMAT [VMAT] (lowers the rate), C4HydroxyacylCoAMAT [VMAT], C4AcetoacylCoAMAT [VMAT], NADHMAT [VMAT]
   rate = MSCHAD(sfmschadC4, Vmschad, KmmschadC4HydroxyacylCoAMAT, KmmschadC16HydroxyacylCoAMAT, KmmschadC14HydroxyacylCoAMAT, KmmschadC12HydroxyacylCoAMAT, KmmschadC10HydroxyacylCoAMAT, KmmschadC8HydroxyacylCoAMAT, KmmschadC6HydroxyacylCoAMAT, KmmschadNADMAT, KmmschadC4AcetoacylCoAMAT, KmmschadC16KetoacylCoAMAT, KmmschadC14KetoacylCoAMAT, KmmschadC12KetoacylCoAMAT, KmmschadC10KetoacylCoAMAT, KmmschadC8KetoacylCoAMAT, KmmschadC6KetoacylCoAMAT, KmmschadNADHMAT, Keqmschad, C4HydroxyacylCoAMAT, C16HydroxyacylCoAMAT, C14HydroxyacylCoAMAT, C12HydroxyacylCoAMAT, C10HydroxyacylCoAMAT, C8HydroxyacylCoAMAT, C6HydroxyacylCoAMAT, NADtMAT, C4AcetoacylCoAMAT, C16KetoacylCoAMAT, C14KetoacylCoAMAT, C12KetoacylCoAMAT, C10KetoacylCoAMAT, C8KetoacylCoAMAT, C6KetoacylCoAMAT, NADHMAT)
   with sfmschadC4 = 0.67
45. vmckatC16: C16KetoacylCoAMAT [VMAT] <=> C14AcylCoAMAT [VMAT] + AcetylCoAMAT [VMAT]
   modifiers: C14KetoacylCoAMAT [VMAT], C12KetoacylCoAMAT [VMAT], C10KetoacylCoAMAT [VMAT], C8KetoacylCoAMAT [VMAT], C6KetoacylCoAMAT [VMAT], C4AcetoacylCoAMAT [VMAT], CoAMAT [VMAT], C16AcylCoAMAT [VMAT], C12AcylCoAMAT [VMAT], C10AcylCoAMAT [VMAT], C8AcylCoAMAT [VMAT], C6AcylCoAMAT [VMAT], C4AcylCoAMAT [VMAT], C16KetoacylCoAMAT [VMAT], C14AcylCoAMAT [VMAT], AcetylCoAMAT [VMAT]
   rate = MCKATA(sfmckatC16, Vmckat, KmmckatC16KetoacylCoAMAT, KmmckatC14KetoacylCoAMAT, KmmckatC12KetoacylCoAMAT, KmmckatC10KetoacylCoAMAT, KmmckatC8KetoacylCoAMAT, KmmckatC6KetoacylCoAMAT, KmmckatC4AcetoacylCoAMAT, KmmckatCoAMAT, KmmckatC14AcylCoAMAT, KmmckatC16AcylCoAMAT, KmmckatC12AcylCoAMAT, KmmckatC10AcylCoAMAT, KmmckatC8AcylCoAMAT, KmmckatC6AcylCoAMAT, KmmckatC4AcylCoAMAT, KmmckatAcetylCoAMAT, Keqmckat, C16KetoacylCoAMAT, C14KetoacylCoAMAT, C12KetoacylCoAMAT, C10KetoacylCoAMAT, C8KetoacylCoAMAT, C6KetoacylCoAMAT, C4AcetoacylCoAMAT, CoAMAT, C14AcylCoAMAT, C16AcylCoAMAT, C12AcylCoAMAT, C10AcylCoAMAT, C8AcylCoAMAT, C6AcylCoAMAT, C4AcylCoAMAT, AcetylCoAMAT)
   with sfmckatC16 = 0
46. vmckatC14: C14KetoacylCoAMAT [VMAT] <=> C12AcylCoAMAT [VMAT] + AcetylCoAMAT [VMAT]
   modifiers: C16KetoacylCoAMAT [VMAT] (lowers the rate), C12KetoacylCoAMAT [VMAT] (lowers the rate), C10KetoacylCoAMAT [VMAT] (lowers the rate), C8KetoacylCoAMAT [VMAT] (lowers the rate), C6KetoacylCoAMAT [VMAT] (lowers the rate), C4AcetoacylCoAMAT [VMAT] (lowers the rate), CoAMAT [VMAT] (raises the rate), C16AcylCoAMAT [VMAT] (lowers the rate), C14AcylCoAMAT [VMAT] (lowers the rate), C10AcylCoAMAT [VMAT] (lowers the rate), C8AcylCoAMAT [VMAT] (lowers the rate), C6AcylCoAMAT [VMAT] (lowers the rate), C4AcylCoAMAT [VMAT] (lowers the rate), C14KetoacylCoAMAT [VMAT], C12AcylCoAMAT [VMAT], AcetylCoAMAT [VMAT]
   rate = MCKATA(sfmckatC14, Vmckat, KmmckatC14KetoacylCoAMAT, KmmckatC16KetoacylCoAMAT, KmmckatC12KetoacylCoAMAT, KmmckatC10KetoacylCoAMAT, KmmckatC8KetoacylCoAMAT, KmmckatC6KetoacylCoAMAT, KmmckatC4AcetoacylCoAMAT, KmmckatCoAMAT, KmmckatC12AcylCoAMAT, KmmckatC16AcylCoAMAT, KmmckatC14AcylCoAMAT, KmmckatC10AcylCoAMAT, KmmckatC8AcylCoAMAT, KmmckatC6AcylCoAMAT, KmmckatC4AcylCoAMAT, KmmckatAcetylCoAMAT, Keqmckat, C14KetoacylCoAMAT, C16KetoacylCoAMAT, C12KetoacylCoAMAT, C10KetoacylCoAMAT, C8KetoacylCoAMAT, C6KetoacylCoAMAT, C4AcetoacylCoAMAT, CoAMAT, C12AcylCoAMAT, C16AcylCoAMAT, C14AcylCoAMAT, C10AcylCoAMAT, C8AcylCoAMAT, C6AcylCoAMAT, C4AcylCoAMAT, AcetylCoAMAT)
   with sfmckatC14 = 0.2